Cacng3 (MGI:MGI:1859165)
GO-CAM causal activity model. Organism: Mus musculus.

Other statements:
- Cacng3 (part of AMPA glutamate receptor complex) [direct assay: PMID 22632720]